Reaction: 9 NADH (MNXM10) + 10 acetyl-CoA (MNXM1104266) + 8 FADH2 (MNXM1105762) + 25 H(+) (MNXM1) = 8 FAD (MNXM1364149) + 9 CoA (MNXM727276) + (9Z)-eicosenoyl-CoA (MNXM744567) + 9 NAD(+) (MNXM8) + 9 H2O (WATER)
Mass and charge balanced.
Compounds:
- NADH (MNXM10; chebi:57945), C21H27N7O14P2, charge -2, SMILES NC(=O)C1=CN([C@@H]2O[C@H](COP(=O)([O-])OP(=O)([O-])OC[C@H]3O[C@@H](N4C=NC5=C4N=CN=C5N)[C@H](O)[C@@H]3O)[C@@H](O)[C@H]2O)C=CC1
- acetyl-CoA (MNXM1104266; chebi:57288), C23H34N7O17P3S, charge -4, SMILES CC(=O)SCCNC(=O)CCNC(=O)[C@H](O)C(C)(C)COP(=O)([O-])OP(=O)([O-])OC[C@H]1O[C@@H](N2C=NC3=C2N=CN=C3N)[C@H](O)[C@@H]1OP(=O)([O-])[O-]
- FADH2 (MNXM1105762; chebi:58307), C27H33N9O15P2, charge -2, SMILES CC1=CC2=C(C=C1C)N(C[C@H](O)[C@H](O)[C@H](O)COP(=O)([O-])OP(=O)([O-])OC[C@H]1O[C@@H](N3C=NC4=C3N=CN=C4N)[C@H](O)[C@@H]1O)C1=C(N2)C(=O)NC(=O)N1
- H(+) (MNXM1; mnx:PROTON), H, charge 1, SMILES [H+]
- FAD (MNXM1364149; chebi:57692), C27H33N9O15P2, charge 0, SMILES CC1=CC2=C(C=C1C)N(C[C@H](O)[C@H](O)[C@H](O)COP(=O)(O)OP(=O)(O)OC[C@H]1O[C@@H](N3C=NC4=C3N=CN=C4N)[C@H](O)[C@@H]1O)C1=NC(=O)NC(=O)C1=N2
- CoA (MNXM727276; chebi:57287), C21H32N7O16P3S, charge -4, SMILES CC(C)(COP(=O)([O-])OP(=O)([O-])OC[C@H]1O[C@@H](N2C=NC3=C2N=CN=C3N)[C@H](O)[C@@H]1OP(=O)([O-])[O-])[C@@H](O)C(=O)NCCC(=O)NCCS
- (9Z)-eicosenoyl-CoA (MNXM744567; chebi:232891), C41H68N7O17P3S, charge -4, SMILES CCCCCCCCCC/C=C\CCCCCCCC(=O)SCCNC(=O)CCNC(=O)[C@H](O)C(C)(C)COP(=O)([O-])OP(=O)([O-])OC[C@H]1O[C@@H](N2C=NC3=C2N=CN=C3N)[C@H](O)[C@@H]1OP(=O)([O-])[O-]
- NAD(+) (MNXM8; chebi:57540), C21H26N7O14P2, charge -1, SMILES NC(=O)C1=CC=C[N+]([C@@H]2O[C@H](COP(=O)([O-])OP(=O)([O-])OC[C@H]3O[C@@H](N4C=NC5=C4N=CN=C5N)[C@H](O)[C@@H]3O)[C@@H](O)[C@H]2O)=C1
- H2O (WATER; mnx:WATER), H2O, charge 0, SMILES [H]O[H]

The same reaction in each source database:
- BiGG: 10 Acetyl-CoA + 8 Flavin adenine dinucleotide reduced + 9 H+ + 9 Nicotinamide adenine dinucleotide - reduced = 9 Coenzyme A + 8 Flavin adenine dinucleotide oxidized + 9 H2O H2O + 9 Nicotinamide adenine dinucleotide + 9Z-Eicosenoyl Coenzyme A
- VMH: 9 Water + 9 Nicotinamide adenine dinucleotide + 9 Coenzyme A + 8 Flavin adenine dinucleotide oxidized + 9Z-Eicosenoyl Coenzyme A => 9 h + 9 Nicotinamide adenine dinucleotide - reduced + 10 Acetyl-CoA + 8 Flavin adenine dinucleotide reduced

Names: Enoyl Coenzyme A Hydratase

Source identifiers: BiGG HMR_3411, VMH HMR_3411
MetaNetX MNXR158689
